Decrease, expression of gonadotropin releasing hormone receptor
Key event 1699, AOP-Wiki

Level of organisation: Molecular
Upstream events: Increase, hypermethylation of the promotor region of gonadotropin releasing hormone receptor
Downstream events: Reduction, 17beta-estradiol synthesis by ovarian granulosa cells

Part of:
- Embryonic Activation of the AHR leading to Reproductive failure, via epigenetic down-regulation of GnRHR (AOP 310, as key event)